Pathway figure: Differentially expressed genes in the neurotrophin signaling pathway between mandarin fish at CG and LG from a transcriptome analysis
Paper: Social Learning of Acquiring Novel Feeding Habit in Mandarin Fish (Siniperca chuatsi). Jian Peng, et al. Int J Mol Sci. 2019 Sep;20(18):4399. PMC6770103, F4
Text mining of the figure suggests these Homo sapiens genes: CRK, FRS2, GRB2, BDNF, SHE, TRAF6, RAC1, APP

Caption: Differentially expressed genes in the neurotrophin signaling pathway between mandarin fish at CG and LG from a transcriptome analysis. The colors of the rectangles were shaded according to the different expression (red: The mRNA expression levels of fish in Group LG were significantly higher than those in Group CG (FDR ≤ 0.001, the absolute value of log2 (Ratio) ≥ 1); green: The mRNA expression levels of fish in Group LG were significantly lower than those in Group CG (FDR ≤ 0.001, the absolute value of log2 (Ratio) ≥ 1)).
